EC 5.2.1.9: farnesol 2-isomerase

Class: Isomerases (EC 5.-.-.-) > Cis-trans-isomerases (EC 5.2.-.-) > Cis-trans isomerases (EC 5.2.1.-)
Reaction catalysed:
- (2E,6E)-farnesol = (2Z,6E)-farnesol
Rhea reactions: (2E,6E)-farnesol = (2Z,6E)-farnesol (RHEA:13401)
